Curated chemical-gene interactions, Comparative Toxicogenomics Database
Organism: Mustela putorius furo

Interactions in context:
- the compound binds to and results in increased activity of HTR3A protein (PMID 10884508)

Compound: 1-(3-chlorophenyl)biguanide (MeSH C065734)
